A pathway in Homo sapiens.

Steps of the pathway (the order is not curated; it follows the arrows of the diagram):
1. LXR ligand leads to NR1H3
2. NR1H3 leads to NR1H3:Ligand complex
3. NR1H3:Ligand complex leads to LXRE (NR1H3:Ligand:RXRA complex) (with RXRA [nucleus])

Also drawn, without a connecting line: (CYP7A1, FASN, SCD); (CYP3A4, CYP2B6); (ABCG8, ABCG5); SREBF1

Gene products (10): NR1H3, RXRA, ABCG8, CYP3A4, ABCG5, CYP2B6, CYP7A1, SREBF1, FASN, SCD

Small molecules: LXR ligand (CHEBI:86029), Ligand (CHEBI:86029)

This is the pathway: Liver X receptor pathway
Organism: Homo sapiens. WikiPathways WP2874.
Classified as: regulatory pathway

The liver X receptor (LXR) is a nuclear receptor involved in the regulation of liver-specific processes, such as cholesterol, fatty acid and glucose homeostasis.


Proteins on this pathway have targeted assays available via the CPTAC Assay Portal.

Diagram labels: TATA box; LXR target genes; Multi-drug resistance; Drug and steroid metabolism; Other; Transcription factors
Notes on components:
- NR1H3: nuclear receptor subfamily 1, group H, member 3
- RXRA: retinoid X receptor, alpha
- ABCG8: ATP-binding cassette, sub-family G (WHITE), member 8
- CYP3A4: cytochrome P450, family 3, subfamily A, polypeptide 4
- ABCG5: ATP-binding cassette, sub-family G (WHITE), member 5
- CYP2B6: cytochrome P450, family 2, subfamily B, polypeptide 6
- CYP7A1: cytochrome P450, family 7, subfamily A, polypeptide 1 , is not affected in human
- SREBF1: sterol regulatory element binding transcription factor 1
- FASN: fatty acid synthase
Literature for components:
- NR1H3: PMID 21908933
- RXRA: PMID 15610735, 11803135
- ABCG8: PMID 21908933
- CYP3A4: PMID 15581595
- ABCG5: PMID 21908933
- CYP2B6: PMID 15581595
- CYP7A1: PMID 15581595
- SREBF1: PMID 15581595
- FASN: PMID 15581595
References:
- Maglich JM et al. (2004) The nuclear receptor CAR is a regulator of thyroid hormone metabolism during caloric restriction. J Biol Chem. PMID 15004031
- Cai Y et al. (2002) The role of hepatocyte RXR alpha in xenobiotic-sensing nuclear receptor-mediated pathways. Eur J Pharm Sci. PMID 11803135
- Gadaleta RM et al. (2010) Bile acids and their nuclear receptor FXR: Relevance for hepatobiliary and gastrointestinal disease. Biochim Biophys Acta. PMID 20399894
- Tachibana K et al. . PMID 16197558
- Rodríguez-Sosa M et al. (2005) Over-production of IFN-gamma and IL-12 in AhR-null mice. FEBS Lett. PMID 16289099
- Lindsey S et al. . PMID 21226706
- Nilsson S et al. (2011) Estrogen receptors: therapies targeted to receptor subtypes. Clin Pharmacol Ther. PMID 21124311
- Krogsdam AM et al. (2002) Nuclear receptor corepressor-dependent repression of peroxisome-proliferator-activated receptor delta-mediated transactivation. Biochem J. PMID 11903058
- Mandard S et al. (2004) Peroxisome proliferator-activated receptor alpha target genes. Cell Mol Life Sci. PMID 14999402
- Smoak KA et al. (2004) Mechanisms of glucocorticoid receptor signaling during inflammation. Mech Ageing Dev. PMID 15541765
- Wang JC et al. . PMID 15501915
- Jeon MS et al. (2000) The murine IL-2 promoter contains distal regulatory elements responsive to the Ah receptor, a member of the evolutionarily conserved bHLH-PAS transcription factor family. J Immunol. PMID 11120824
- Echchgadda I et al. (2004) Dehydroepiandrosterone sulfotransferase is a target for transcriptional induction by the vitamin D receptor. Mol Pharmacol. PMID 14978251
- Drocourt L et al. (2002) Expression of CYP3A4, CYP2B6, and CYP2C9 is regulated by the vitamin D receptor pathway in primary human hepatocytes. J Biol Chem. PMID 11991950
- Fijten RR et al. (2013) Pathways for ligand activated nuclear receptors to unravel the genomic responses induced by hepatotoxicants. Curr Drug Metab. PMID 24261707
- Weiss C et al. (2005) TCDD induces c-jun expression via a novel Ah (dioxin) receptor-mediated p38-MAPK-dependent pathway. Oncogene. PMID 15897893
- Hariparsad N et al. (2009) Identification of pregnane-X receptor target genes and coactivator and corepressor binding to promoter elements in human hepatocytes. Nucleic Acids Res. PMID 19129222
- Mimura J et al. (2003) Functional role of AhR in the expression of toxic effects by TCDD. Biochim Biophys Acta. PMID 12573486
- Haarmann-Stemmann T et al. (2009) Growth factors, cytokines and their receptors as downstream targets of arylhydrocarbon receptor (AhR) signaling pathways. Biochem Pharmacol. PMID 18848820
- Li AC et al. (2004) PPAR- and LXR-dependent pathways controlling lipid metabolism and the development of atherosclerosis. J Lipid Res. PMID 15489539
- Hockley SL et al. (2007) AHR- and DNA-damage-mediated gene expression responses induced by benzo(a)pyrene in human cell lines. Chem Res Toxicol. PMID 17944540
- Willson TM et al. (2002) PXR, CAR and drug metabolism. Nat Rev Drug Discov. PMID 12120277
- Vezina CM et al. (2004) Subchronic exposure to TCDD, PeCDF, PCB126, and PCB153: effect on hepatic gene expression. Environ Health Perspect. PMID 15598615
- Maglich JM et al. (2003) Identification of a novel human constitutive androstane receptor (CAR) agonist and its use in the identification of CAR target genes. J Biol Chem. PMID 12611900
- Echchgadda I et al. (2007) The xenobiotic-sensing nuclear receptors pregnane X receptor, constitutive androstane receptor, and orphan nuclear receptor hepatocyte nuclear factor 4alpha in the regulation of human steroid-/bile acid-sulfotransferase. Mol Endocrinol. PMID 17595319
- Timsit YE et al. (2007) CAR and PXR: the xenobiotic-sensing receptors. Steroids. PMID 17284330
- Le Vee M et al. (2010) Involvement of aryl hydrocarbon receptor in basal and 2,3,7,8-tetrachlorodibenzo-p-dioxin-induced expression of target genes in primary human hepatocytes. Toxicol In Vitro. PMID 20619336
- Han S et al. (2009) Mechanism of vitamin D receptor inhibition of cholesterol 7alpha-hydroxylase gene transcription in human hepatocytes. Drug Metab Dispos. PMID 19106115
- Weiss C et al. (2008) TCDD deregulates contact inhibition in rat liver oval cells via Ah receptor, JunD and cyclin A. Oncogene. PMID 17952121
- . PMID 12573484
- Pascussi JM et al. (2003) The expression of CYP2B6, CYP2C9 and CYP3A4 genes: a tangle of networks of nuclear and steroid receptors. Biochim Biophys Acta. PMID 12573484
- Pavek P et al. (2008) Xenobiotic-induced transcriptional regulation of xenobiotic metabolizing enzymes of the cytochrome P450 superfamily in human extrahepatic tissues. Curr Drug Metab. PMID 18288955
- Handschin C et al. (2005) Regulatory network of lipid-sensing nuclear receptors: roles for CAR, PXR, LXR, and FXR. Arch Biochem Biophys. PMID 15581595
- Hashimoto K et al. (2011) Crosstalk of thyroid hormone receptor and liver X receptor in lipid metabolism and beyond [Review]. Endocr J. PMID 21908933
- Rowlands JC et al. (1997) Aryl hydrocarbon receptor-mediated signal transduction. Crit Rev Toxicol. PMID 9099515
- Marchand A et al. (2005) 2,3,7,8-Tetrachlorodibenzo-p-dioxin induces insulin-like growth factor binding protein-1 gene expression and counteracts the negative effect of insulin. Mol Pharmacol. PMID 15496506
- Bock KW (2011) From differential induction of UDP-glucuronosyltransferases in rat liver to characterization of responsible ligand-activated transcription factors, and their multilevel crosstalk in humans. Biochem Pharmacol. PMID 21420387
- Rochette-Egly C et al. (2009) Dynamic and combinatorial control of gene expression by nuclear retinoic acid receptors (RARs). Nucl Recept Signal. PMID 19471584
- Sugatani J et al. (2001) The phenobarbital response enhancer module in the human bilirubin UDP-glucuronosyltransferase UGT1A1 gene and regulation by the nuclear receptor CAR. Hepatology. PMID 11343253
- Köhle C et al. (2007) Coordinate regulation of Phase I and II xenobiotic metabolisms by the Ah receptor and Nrf2. Biochem Pharmacol. PMID 17266942
- Xu RX et al. (2004) A structural basis for constitutive activity in the human CAR/RXRalpha heterodimer. Mol Cell. PMID 15610735
- Gao H et al. (2008) Genome-wide identification of estrogen receptor alpha-binding sites in mouse liver. Mol Endocrinol. PMID 17901129